Cholic Acid
Pan troglodytes, Comparative Toxicogenomics Database, MeSH D019826

Interactions in context:
- Cholic Acid promotes the reaction [CYP3A4 protein results in increased oxidation of 7-benzyloxy-4-trifluoromethylcoumarin] (PMID 19299527)
